Caption: Schematic diagram of retinoid absorption, transport, and metabolism. (A) Upon dietary intake and intestinal absorption, retinoids, and carotenoids are converted to retinol, which is bound to CRBP-II. Retinol is further processed to retinyl esters, incorporated into chylomicrons, and transported to the liver. In hepatocytes, retinyl esters are hydrolyzed to retinol which forms a complex with CRBP-I. Retinol can then be transferred to stellate cells for storage as retinyl esters. Alternatively, retinol may bind to RBP, and the retinol:RBP complex is bound to TTR and transferred to circulation for transport to target tissues. Binding to TTR reduces renal clearance. Adapted with permission from (Theodosiou et al., ). Copyright©2010, Birkhäuser Verlag, Basel. (B) In the target tissues, STRA6, a cell-surface receptor for RBP, facilitates retinol entry. Carotenoids may be also a major source of cellular retinoids. Levels of CRBP-I, LRAT, REH, and oxidoreductases (ADH, SDR, AKR, and RALDH) influence the retinoid flow either toward the storage pathway or the synthesis of RA, which is bound to CRABP. RA enters the nucleus, where it binds to nuclear receptors. RA is degraded and eliminated by CYP26 enzymes. Adapted with permission from (Parés et al., ). Copyright©2008, Birkhäuser Verlag, Basel. ADH, alcohol dehydrogenase; AKR, aldo–keto reductase; BCO1, β-carotene 15,15′-monooxygenase 1; CRABP, cellular retinoic acid binding protein; CRBP-I, -II, cellular retinol binding protein type I, -II; CYP26, cytochrome P450 family 26; LRAT, lecithin:retinol acetyltransferase; RA, retinoic acid; RALDH, retinaldehyde dehydrogenase; RBP, retinol binding protein; REH, retinyl ester hydrolase; SDR, short-chain dehydrogenase/reductase; STRA6, stimulated by retinoic acid gene 6; TTR, transthyretin.
Paper: Biological Role of Aldo–Keto Reductases in Retinoic Acid Biosynthesis and Signaling. F. Xavier Ruiz, et al. Front Pharmacol. 2012;3:58. PMC3328219, F1
Pathway figure: Retinoid absorption, transport, and metabolism
